ABCA1 (Homo sapiens): relations recorded in Recon X
Pathway Commons derived these pairs by rule from the database's reactions. Any PMIDs belong to those reactions, and may not test the pair.

ABCA1 catalyses a step that follows the step catalysed by ACE2 [PMID 200, 10574970, 10969042, 11384769, 11815627, 14770309 and 2 more]; ACY3 [PMID 8252036, 10837925, 14770309, 14770310]; AMT [PMID 6137189, 14770309, 14770310]; ANPEP [PMID 6126478, 12675513, 14770309, 14770310]; ASNS [PMID 2564390, 2886907, 14770309, 14770310]; ATG9B [PMID 14770309, 14770310, 18042542]; BCAT1 [PMID 200, 6933702, 9165094, 10574970, 14770309, 14770310 and 1 more]; BCKDHB [PMID 14770309, 14770310]; CLTRN [PMID 14770309, 14770310, 15632147, 18195088, 18400692, 19657969]; CNDP2 [PMID 200, 964683, 4074331, 10574970, 14770309, 14770310 and 1 more]; CPA1 [PMID 200, 1309362, 1800960, 10574970, 14770309, 14770310 and 1 more]; CPA2 [PMID 200, 1309362, 1800960, 10574970, 14770309, 14770310 and 1 more]; CPA6 [PMID 200, 1309362, 1800960, 10574970, 14770309, 14770310 and 1 more]; CTH [PMID 10727430, 14770309, 14770310, 15189131]; DPEP1 [PMID 200, 964683, 4074331, 10574970, 14770309, 14770310 and 1 more]; FASN [PMID 911815, 11004451, 11078698, 11311135, 11742806, 14770309 and 2 more]; GOT1 [PMID 200, 7113743, 10574970, 14770309, 14770310, 15189131 and 1 more]; HACD1 [PMID 200, 8602861, 8661012, 10395894, 10574970, 10721716 and 4 more]; HACD2 [PMID 200, 8602861, 8661012, 10395894, 10574970, 10721716 and 4 more]; LAP3 [PMID 200, 1908238, 1931152, 6126478, 10574970, 12675513 and 3 more]; NOS3 [PMID 14770309, 14770310, 18042542]; OGDH [PMID 200, 3298976, 4074362, 10574970, 14770309, 14770310 and 1 more]; OGDHL [PMID 200, 3298976, 4074362, 10574970, 14770309, 14770310 and 1 more]; OXSM [PMID 911815, 11004451, 11078698, 11311135, 11742806, 14770309 and 2 more]; PAH [PMID 9450897, 10727395, 14770309, 14770310].
ABCA1 catalyses a step that follows the step catalysed by PEPD [PMID 2317925, 14580160, 14770309, 14770310, 15552267, 18340504]; SLC16A10 [PMID 200, 10574970, 11827462, 14624363, 14770309, 14770310 and 2 more]; SLC1A4 [PMID 11824937, 14502423, 14530974, 14770309, 14770310]; SLC1A5 [PMID 14530974, 14770309, 14770310]; SLC36A1 [PMID 11390972, 11959859, 14770309, 14770310]; SLC38A1 [PMID 200, 1348489, 1376926, 7534987, 8954799, 10391915 and 13 more]; SLC38A2 [PMID 200, 1348489, 7534987, 8954799, 10574970, 10747860 and 11 more]; SLC38A3 [PMID 10823827, 12845534, 14770309, 14770310]; SLC38A4 [PMID 200, 1348489, 1376926, 7534987, 8954799, 10391915 and 13 more]; SLC38A5 [PMID 10823827, 12845534, 14770309, 14770310, 18195088]; SLC3A1 [PMID 200, 10574970, 10958334, 11546643, 14770309, 14770310 and 2 more]; SLC3A2 [PMID 200, 1348489, 1376926, 7534987, 8954799, 10391915 and 16 more]; SLC43A1 [PMID 200, 10574970, 12930836, 14624363, 14770309, 14770310 and 2 more]; SLC43A2 [PMID 200, 10574970, 11827462, 12930836, 14624363, 14770309 and 3 more]; SLC6A14 [PMID 200, 1348489, 1376926, 7534987, 8954799, 10391915 and 15 more]; SLC6A20 [PMID 14770309, 14770310, 15632147, 18195088, 18400692, 19657969]; SLC6A7 [PMID 12719981, 14770309, 14770310]; SLC7A1 [PMID 200, 1348489, 1376926, 7534987, 8954799, 10391915 and 13 more]; SLC7A10 [PMID 10734121, 10863037, 14770309, 14770310]; SLC7A2 [PMID 200, 1348489, 1376926, 7534987, 8954799, 10391915 and 13 more]; SLC7A3 [PMID 200, 1348489, 1376926, 7534987, 8954799, 10391915 and 13 more]; SLC7A5 [PMID 200, 10574970, 12634921, 14770309, 14770310, 18195088 and 1 more]; SLC7A6 [PMID 200, 10574970, 11546643, 14770309, 14770310, 18195088]; SLC7A7 [PMID 200, 10574970, 11546643, 14770309, 14770310, 18195088]; SLC7A8 [PMID 200, 10574970, 10734121, 10863037, 14770309, 14770310 and 1 more].
ABCA1 catalyses a step that follows the step catalysed by SLC7A9 [PMID 200, 10574970, 10958334, 11546643, 14770309, 14770310 and 2 more]; STS [PMID 1606923, 10049998, 10655069, 12600718]; THNSL1 [PMID 14770309, 14770310]; TMEM91 [PMID 14770309, 14770310]; TPSAB1 [PMID 200, 1800960, 10574970, 14770309, 14770310, 18195088]; TPSB2 [PMID 200, 1800960, 10574970, 14770309, 14770310, 18195088]; TPSD1 [PMID 200, 1800960, 10574970, 14770309, 14770310, 18195088].
ABCA1 catalyses a step that precedes the step catalysed by ACE2 [PMID 200, 10574970, 10969042, 11384769, 11815627, 14770309 and 2 more]; ACY3 [PMID 8252036, 10837925, 14770309, 14770310]; ATG9B [PMID 14770309, 14770310, 18042542]; BCAT1 [PMID 200, 6933702, 9165094, 10574970, 14770309, 14770310 and 1 more]; BCKDHB [PMID 14770309, 14770310]; CDO1 [PMID 14514920, 14770309, 14770310]; CLTRN [PMID 14770309, 14770310, 15632147, 18195088, 18400692, 19657969]; CNDP2 [PMID 200, 964683, 4074331, 10574970, 14770309, 14770310 and 1 more]; CPA1 [PMID 200, 1309362, 1800960, 10574970, 14770309, 14770310 and 1 more]; CPA2 [PMID 200, 1309362, 1800960, 10574970, 14770309, 14770310 and 1 more]; CPA6 [PMID 200, 1309362, 1800960, 10574970, 14770309, 14770310 and 1 more]; DPEP1 [PMID 200, 964683, 4074331, 10574970, 14770309, 14770310 and 1 more]; GCLC [PMID 14770309, 14770310]; GCLM [PMID 14770309, 14770310]; GOT1 [PMID 200, 7113743, 10574970, 14770309, 14770310, 15189131 and 1 more]; LAP3 [PMID 200, 1908238, 1931152, 10574970, 14770309, 14770310 and 1 more]; LCAT [PMID 4847537, 10655069, 11435418, 11966470, 12600718, 15983222 and 2 more]; NOS3 [PMID 14770309, 14770310, 18042542]; OGDH [PMID 200, 3298976, 4074362, 10574970, 14770309, 14770310 and 1 more]; OGDHL [PMID 200, 3298976, 4074362, 10574970, 14770309, 14770310 and 1 more]; PAH [PMID 200, 9450897, 10574970, 10727395, 14770309, 14770310 and 1 more]; PEPD [PMID 2317925, 14580160, 14770309, 14770310, 15552267, 18340504]; PPCS [PMID 14770309, 14770310]; PRODH2 [PMID 10192398, 11458019, 14770309, 14770310]; RPL36A [PMID 11923312, 12906824, 14770309, 14770310, 15893380].
ABCA1 catalyses a step that precedes the step catalysed by SDS [PMID 12361482, 14770309, 14770310]; SLC16A10 [PMID 200, 10574970, 11827462, 14624363, 14770309, 14770310 and 2 more]; SLC1A4 [PMID 11824937, 14502423, 14530974, 14770309, 14770310]; SLC1A5 [PMID 14530974, 14770309, 14770310]; SLC36A1 [PMID 11390972, 11959859, 14770309, 14770310]; SLC38A1 [PMID 200, 1348489, 1376926, 7534987, 8954799, 10391915 and 13 more]; SLC38A2 [PMID 200, 1348489, 7534987, 8954799, 10574970, 10747860 and 11 more]; SLC38A3 [PMID 10823827, 12845534, 14770309, 14770310]; SLC38A4 [PMID 200, 1348489, 1376926, 7534987, 8954799, 10391915 and 13 more]; SLC38A5 [PMID 10823827, 12845534, 14770309, 14770310, 18195088]; SLC3A1 [PMID 200, 10574970, 10958334, 11546643, 14770309, 14770310 and 2 more]; SLC3A2 [PMID 200, 1348489, 1376926, 7534987, 8954799, 10391915 and 16 more]; SLC43A1 [PMID 200, 10574970, 12930836, 14624363, 14770309, 14770310 and 2 more]; SLC43A2 [PMID 200, 10574970, 11827462, 12930836, 14624363, 14770309 and 3 more]; SLC6A14 [PMID 200, 1348489, 1376926, 7534987, 8954799, 10391915 and 15 more]; SLC6A20 [PMID 14770309, 14770310, 15632147, 18195088, 18400692, 19657969]; SLC6A7 [PMID 12719981, 14770309, 14770310]; SLC7A1 [PMID 200, 1348489, 1376926, 7534987, 8954799, 10391915 and 13 more]; SLC7A10 [PMID 10734121, 10863037, 14770309, 14770310]; SLC7A2 [PMID 200, 1348489, 1376926, 7534987, 8954799, 10391915 and 13 more]; SLC7A3 [PMID 200, 1348489, 1376926, 7534987, 8954799, 10391915 and 13 more]; SLC7A5 [PMID 200, 10574970, 12634921, 14770309, 14770310, 18195088 and 1 more]; SLC7A6 [PMID 200, 10574970, 11546643, 14770309, 14770310, 18195088]; SLC7A7 [PMID 200, 10574970, 11546643, 14770309, 14770310, 18195088]; SLC7A8 [PMID 200, 10574970, 10734121, 10863037, 14770309, 14770310 and 1 more].
ABCA1 catalyses a step that precedes the step catalysed by SLC7A9 [PMID 200, 10574970, 10958334, 11546643, 14770309, 14770310 and 2 more]; SOAT1 [PMID 8407899, 10655069, 12600718, 15850387]; SOAT2 [PMID 10655069, 12600718]; STS [PMID 1606923, 10049998, 10655069, 12600718]; SULT2B1 [PMID 9799594, 10655069, 12145317, 12600718]; TDO2 [PMID 8666386, 14770309, 14770310]; TMEM91 [PMID 14770309, 14770310]; TPH1 [PMID 10727395, 12379098, 14770309, 14770310]; TPH2 [PMID 10727395, 12379098, 14770309, 14770310]; TPSAB1 [PMID 200, 1800960, 10574970, 14770309, 14770310, 18195088]; TPSB2 [PMID 200, 1800960, 10574970, 14770309, 14770310, 18195088]; TPSD1 [PMID 200, 1800960, 10574970, 14770309, 14770310, 18195088]; TYR [PMID 5294951, 14770309, 14770310].
ABCA1 controls transport of the chemical (R,R,R)-alpha-tocopherol [PMID 15213020, 17320165]; L-asparagine [PMID 14770309, 14770310]; L-cysteine [PMID 14770309, 14770310]; L-homoserine [PMID 14770309, 14770310]; L-isoleucine [PMID 14770309, 14770310]; L-leucine [PMID 200, 10574970, 14770309, 14770310, 18195088]; L-phenylalanine [PMID 200, 10574970, 14770309, 14770310, 18195088]; L-proline [PMID 14770309, 14770310]; L-threonine [PMID 14770309, 14770310]; L-tryptophan [PMID 14770309, 14770310]; L-tyrosine [PMID 14770309, 14770310]; L-valine [PMID 14770309, 14770310]; cholesterol [PMID 10655069, 12600718, 15280376, 15994327, 17604270].